MNXR197198: reaction in the MetaNetX namespace

Reaction: glucosyl-(heptosyl)3-Kdo2-lipid A-bisphosphate (E. coli) + H(+) + ADP = glucosyl-(heptosyl)3-Kdo2-lipid A-phosphate (E. coli) + ATP
Mass and charge balanced.
EC numbers: 2.7.1

The same reaction in each source database:
- MetaCyc RXN0-5123: glucosyl-(heptosyl)3-Kdo2-lipid A-phosphate (E. coli) + ATP => H+ + glucosyl-(heptosyl)3-Kdo2-lipid A-bisphosphate (E. coli) + ADP
